L-cysteine biosynthesis II (tRNA-dependent)

Organisms with evidence: Methanocaldococcus jannaschii
Source: MetaCyc
The source copy stores no step order; order and directions below are inferred from shared metabolites.

Identifier: PWY-6308
Synonyms: L-cysteinyl-tRNAcys biosynthesis via tRNA modification
Pathway class: Aminoacyl-tRNA Charging; L-cysteine Biosynthesis
Expected taxonomic range: Euryarchaeota

Reactions in order:
1. an L-cysteinyl-[tRNACys] + H2O => L-cysteine + a tRNACys + H+ (EC 3.1.1.29; RXN-16637)
   no enzyme is linked to this step in the database
   follows step 3
2. a tRNACys + O-phospho-L-serine + ATP => an O-phospho-L-seryl-[tRNACys] + diphosphate + AMP (EC 6.1.1.27; RXN-10718)
   enzyme: O-phosphoseryl-tRNA ligase [Methanocaldococcus jannaschii], encoded by sepS (MJ1660)
3. an O-phospho-L-seryl-[tRNACys] + hydrogen sulfide => an L-cysteinyl-[tRNACys] + phosphate (EC 2.5.1.73; RXN-10719)
   enzyme: Sep-tRNA:Cys-tRNA synthase [Methanocaldococcus jannaschii], encoded by pscS (MJ1678); cofactors: pyridoxal 5'-phosphate

Genes (2): sepS, pscS
